A mathematical model (Homo sapiens)

98. v102 (ErbB4:ErbB2)#P:GAP:Grb2:Sos:(Ras:GTP) +  cPP  -> (ErbB4:ErbB2)#P:GAP:Grb2:Sos:(Ras:GTP):cPP  k4b kd4: (ErbB4:ErbB2)_P:GAP:Grb2:Sos:(Ras:GTP) [plasma membrane] + cPP [plasma membrane] <=> (ErbB4:ErbB2)_P:GAP:Grb2:Sos:(Ras:GTP):cPP
   rate = k4b * c402 * c12 - kd4 * c403
99. v103 cPP +  (ErbB4:ErbB2)#P:GAP:Grb2:Sos:(Ras:GTP)  -> (ErbB4:ErbB2)#P:GAP:Grb2:Sos:(Ras:GTP):cPP  k5b kd5b: cPP [endosomal membrane] + (ErbB4:ErbB2)_P:GAP:Grb2:Sos:(Ras:GTP) [endosomal membrane] <=> (ErbB4:ErbB2)_P:GAP:Grb2:Sos:(Ras:GTP):cPP
   rate = k5b * c9 * c404 - kd5b * c403
100. v104 cPP +  (ErbB3:ErbB2)#P:GAP:Grb2:Sos:(Ras:GTP)  -> (ErbB3:ErbB2)#P:GAP:Grb2:Sos:(Ras:GTP):cPP  k5b kd5b: cPP [endosomal membrane] + (ErbB3:ErbB2)_P:GAP:Grb2:Sos:(Ras:GTP) [endosomal membrane] <=> (ErbB3:ErbB2)_P:GAP:Grb2:Sos:(Ras:GTP):cPP
   rate = k5b * c9 * c401 - kd5b * c400
101. v105 cPP +  (ErbB4:ErbB2)#P:GAP:Grb2:Sos:(Ras:GDP)  -> (ErbB4:ErbB2)#P:GAP:Grb2:Sos:(Ras:GDP):cPP  k5b kd5b: cPP [endosomal membrane] + (ErbB4:ErbB2)_P:GAP:Grb2:Sos:(Ras:GDP) [endosomal membrane] <=> (ErbB4:ErbB2)_P:GAP:Grb2:Sos:(Ras:GDP):cPP
   rate = k5b * c9 * c398 - kd5b * c397
102. v106 cPP +  (ErbB3:ErbB2)#P:GAP:Grb2:Sos:(Ras:GDP)  -> (ErbB3:ErbB2)#P:GAP:Grb2:Sos:(Ras:GDP):cPP  k5b kd5b: cPP [endosomal membrane] + (ErbB3:ErbB2)_P:GAP:Grb2:Sos:(Ras:GDP) [endosomal membrane] <=> (ErbB3:ErbB2)_P:GAP:Grb2:Sos:(Ras:GDP):cPP
   rate = k5b * c9 * c395 - kd5b * c394
103. v107 cPP +  (ErbB4:ErbB2)#P:GAP:Grb2:Sos  -> (ErbB4:ErbB2)#P:GAP:Grb2:Sos:cPP  k5b kd5b: cPP [endosomal membrane] + (ErbB4:ErbB2)_P:GAP:Grb2:Sos [endosomal membrane] <=> (ErbB4:ErbB2)_P:GAP:Grb2:Sos:cPP
   rate = k5b * c9 * c392 - kd5b * c391
104. v108 cPP +  (ErbB3:ErbB2)#P:GAP:Grb2:Sos  -> (ErbB3:ErbB2)#P:GAP:Grb2:Sos:cPP  k5b kd5b: cPP [endosomal membrane] + (ErbB3:ErbB2)_P:GAP:Grb2:Sos [endosomal membrane] <=> (ErbB3:ErbB2)_P:GAP:Grb2:Sos:cPP
   rate = k5b * c9 * c389 - kd5b * c388
105. v109 cPP +  (ErbB4:ErbB2)#P:GAP:Grb2  -> (ErbB4:ErbB2)#P:GAP:Grb2:cPP  k5b kd5b: cPP [endosomal membrane] + (ErbB4:ErbB2)_P:GAP:Grb2 [endosomal membrane] <=> (ErbB4:ErbB2)_P:GAP:Grb2:cPP
   rate = k5b * c9 * c386 - kd5b * c385
106. v110 cPP +  (ErbB3:ErbB2)#P:GAP:(Shc#P):Grb2:Sos  -> (ErbB3:ErbB2)#P:GAP:(Shc#P):Grb2:Sos:cPP  k5b kd5b: cPP [endosomal membrane] + (ErbB3:ErbB2)_P:GAP:(Shc_P):Grb2:Sos [endosomal membrane] <=> (ErbB3:ErbB2)_P:GAP:(Shc_P):Grb2:Sos:cPP
   rate = k5b * c9 * c365 - kd5b * c364
107. v111 cPP +  (ErbB3:ErbB2)#P:GAP:Grb2  -> (ErbB3:ErbB2)#P:GAP:Grb2:cPP  k5b kd5b: cPP [endosomal membrane] + (ErbB3:ErbB2)_P:GAP:Grb2 [endosomal membrane] <=> (ErbB3:ErbB2)_P:GAP:Grb2:cPP
   rate = k5b * c9 * c383 - kd5b * c382
108. v112 cPP +  (ErbB4:ErbB2)#P:GAP:(Shc#P):Grb2:Sos:(Ras:GTP)  -> (ErbB4:ErbB2)#P:GAP:(Shc#P):Grb2:Sos:(Ras:GTP):cPP  k5b kd5b: cPP [endosomal membrane] + (ErbB4:ErbB2)_P:GAP:(Shc_P):Grb2:Sos:(Ras:GTP) [endosomal membrane] <=> (ErbB4:ErbB2)_P:GAP:(Shc_P):Grb2:Sos:(Ras:GTP):cPP
   rate = k5b * c9 * c380 - kd5b * c379
109. v113 cPP +  (ErbB3:ErbB2)#P:GAP:(Shc#P):Grb2:Sos:(Ras:GTP)  -> (ErbB3:ErbB2)#P:GAP:(Shc#P):Grb2:Sos:(Ras:GTP):cPP  k5b kd5b: cPP [endosomal membrane] + (ErbB3:ErbB2)_P:GAP:(Shc_P):Grb2:Sos:(Ras:GTP) [endosomal membrane] <=> (ErbB3:ErbB2)_P:GAP:(Shc_P):Grb2:Sos:(Ras:GTP):cPP
   rate = k5b * c9 * c377 - kd5b * c376
110. v114 cPP +  (ErbB4:ErbB2)#P:GAP:(Shc#P):Grb2:Sos:(Ras:GDP)  -> (ErbB4:ErbB2)#P:GAP:(Shc#P):Grb2:Sos:(Ras:GDP):cPP  k5b kd5b: cPP [endosomal membrane] + (ErbB4:ErbB2)_P:GAP:(Shc_P):Grb2:Sos:(Ras:GDP) [endosomal membrane] <=> (ErbB4:ErbB2)_P:GAP:(Shc_P):Grb2:Sos:(Ras:GDP):cPP
   rate = k5b * c9 * c374 - kd5b * c373
111. v115 cPP +  (ErbB3:ErbB2)#P:GAP:(Shc#P):Grb2:Sos:(Ras:GDP)  -> (ErbB3:ErbB2)#P:GAP:(Shc#P):Grb2:Sos:(Ras:GDP):cPP  k5b kd5b: cPP [endosomal membrane] + (ErbB3:ErbB2)_P:GAP:(Shc_P):Grb2:Sos:(Ras:GDP) [endosomal membrane] <=> (ErbB3:ErbB2)_P:GAP:(Shc_P):Grb2:Sos:(Ras:GDP):cPP
   rate = k5b * c9 * c371 - kd5b * c370
112. v116 cPP +  (ErbB4:ErbB2)#P:GAP:(Shc#P):Grb2:Sos  -> (ErbB4:ErbB2)#P:GAP:(Shc#P):Grb2:Sos:cPP  k5b kd5b: cPP [endosomal membrane] + (ErbB4:ErbB2)_P:GAP:(Shc_P):Grb2:Sos [endosomal membrane] <=> (ErbB4:ErbB2)_P:GAP:(Shc_P):Grb2:Sos:cPP
   rate = k5b * c9 * c368 - kd5b * c367
113. v117 cPP +  (ErbB4:ErbB2)#P:GAP:(Shc#P):Grb2  -> (ErbB4:ErbB2)#P:GAP:(Shc#P):Grb2:cPP  k5b kd5b: cPP [endosomal membrane] + (ErbB4:ErbB2)_P:GAP:(Shc_P):Grb2 [endosomal membrane] <=> (ErbB4:ErbB2)_P:GAP:(Shc_P):Grb2:cPP
   rate = k5b * c9 * c362 - kd5b * c361
114. v118 cPP +  (ErbB3:ErbB2)#P:GAP:(Shc#P):Grb2  -> (ErbB3:ErbB2)#P:GAP:(Shc#P):Grb2:cPP  k5b kd5b: cPP [endosomal membrane] + (ErbB3:ErbB2)_P:GAP:(Shc_P):Grb2 [endosomal membrane] <=> (ErbB3:ErbB2)_P:GAP:(Shc_P):Grb2:cPP
   rate = k5b * c9 * c359 - kd5b * c358
115. v120 cPP +  2(ErbB2)#P:GAP:Grb2:Sos:(Ras:GTP)  -> 2(ErbB2)#P:GAP:Grb2:Sos:(Ras:GTP):cPP  k5 kd5b: cPP [endosomal membrane] + 2(ErbB2)_P:GAP:Grb2:Sos:(Ras:GTP) [endosomal membrane] <=> 2(ErbB2)_P:GAP:Grb2:Sos:(Ras:GTP):cPP
   rate = k5 * c9 * c323 - kd5b * c322
116. v121 cPP +  2(ErbB2)#P:GAP:Grb2:Sos:(Ras:GDP)  -> 2(ErbB2)#P:GAP:Grb2:Sos:(Ras:GDP):cPP  k5 kd5b: cPP [endosomal membrane] + 2(ErbB2)_P:GAP:Grb2:Sos:(Ras:GDP) [endosomal membrane] <=> 2(ErbB2)_P:GAP:Grb2:Sos:(Ras:GDP):cPP
   rate = k5 * c9 * c320 - kd5b * c319
117. v122 cPP +  2(ErbB2)#P:GAP:Grb2:Sos  -> 2(ErbB2)#P:GAP:Grb2:Sos:cPP  k5 kd5b: cPP [endosomal membrane] + 2(ErbB2)_P:GAP:Grb2:Sos [endosomal membrane] <=> 2(ErbB2)_P:GAP:Grb2:Sos:cPP
   rate = k5 * c9 * c317 - kd5b * c316
118. v123 cPP +  2(ErbB2)#P:GAP:Grb2  -> 2(ErbB2)#P:GAP:Grb2:cPP  k5 kd5b: cPP [endosomal membrane] + 2(ErbB2)_P:GAP:Grb2 [endosomal membrane] <=> 2(ErbB2)_P:GAP:Grb2:cPP
   rate = k5 * c9 * c314 - kd5b * c313
119. v124 cPP +  2(ErbB2)#P:GAP:(Shc#P):Grb2:Sos:(Ras:GTP)  -> 2(ErbB2)#P:GAP:(Shc#P):Grb2:Sos:(Ras:GTP):cPP  k5 kd5b: cPP [endosomal membrane] + 2(ErbB2)_P:GAP:(Shc_P):Grb2:Sos:(Ras:GTP) [endosomal membrane] <=> 2(ErbB2)_P:GAP:(Shc_P):Grb2:Sos:(Ras:GTP):cPP
   rate = k5 * c9 * c311 - kd5b * c310
120. v125 cPP +  2(ErbB2)#P:GAP:(Shc#P):Grb2:Sos:(Ras:GDP)  -> 2(ErbB2)#P:GAP:(Shc#P):Grb2:Sos:(Ras:GDP):cPP  k5 kd5b: cPP [endosomal membrane] + 2(ErbB2)_P:GAP:(Shc_P):Grb2:Sos:(Ras:GDP) [endosomal membrane] <=> 2(ErbB2)_P:GAP:(Shc_P):Grb2:Sos:(Ras:GDP):cPP
   rate = k5 * c9 * c308 - kd5b * c307
121. v126 cPP +  2(ErbB2)#P:GAP:(Shc#P):Grb2:Sos  -> 2(ErbB2)#P:GAP:(Shc#P):Grb2:Sos:cPP  k5 kd5b: cPP [endosomal membrane] + 2(ErbB2)_P:GAP:(Shc_P):Grb2:Sos [endosomal membrane] <=> 2(ErbB2)_P:GAP:(Shc_P):Grb2:Sos:cPP
   rate = k5 * c9 * c305 - kd5b * c304
122. v127 cPP +  2(ErbB2)#P:GAP:(Shc#P):Grb2  -> 2(ErbB2)#P:GAP:(Shc#P):Grb2:cPP  k5 kd5b: cPP [endosomal membrane] + 2(ErbB2)_P:GAP:(Shc_P):Grb2 [endosomal membrane] <=> 2(ErbB2)_P:GAP:(Shc_P):Grb2:cPP
   rate = k5 * c9 * c302 - kd5b * c301
123. v128 cPP +  (ErbB1:ErbB4)#P:GAP:Grb2:Sos  -> (ErbB1:ErbB4)#P:GAP:Grb2:Sos:cPP  k5 kd5b: cPP [endosomal membrane] + (ErbB1:ErbB4)_P:GAP:Grb2:Sos [endosomal membrane] <=> (ErbB1:ErbB4)_P:GAP:Grb2:Sos:cPP
   rate = k5 * c9 * c239 - kd5b * c242
124. v129 cPP +  (ErbB1:ErbB3)#P:GAP:Grb2:Sos  -> (ErbB1:ErbB3)#P:GAP:Grb2:Sos:cPP  k5 kd5b: cPP [endosomal membrane] + (ErbB1:ErbB3)_P:GAP:Grb2:Sos [endosomal membrane] <=> (ErbB1:ErbB3)_P:GAP:Grb2:Sos:cPP
   rate = k5 * c9 * c238 - kd5b * c241
125. v130 cPP +  (ErbB1:ErbB2)#P:GAP:Grb2:Sos  -> (ErbB1:ErbB2)#P:GAP:Grb2:Sos:cPP  k5 kd5b: cPP [endosomal membrane] + (ErbB1:ErbB2)_P:GAP:Grb2:Sos [endosomal membrane] <=> (ErbB1:ErbB2)_P:GAP:Grb2:Sos:cPP
   rate = k5 * c9 * c237 - kd5b * c240
126. v133 cPP +  (ErbB1:ErbB4)#P:GAP:Grb2:Sos:(Ras:GTP)  -> (ErbB1:ErbB4)#P:GAP:Grb2:Sos:(Ras:GTP):cPP  k5 kd5b: cPP [endosomal membrane] + (ErbB1:ErbB4)_P:GAP:Grb2:Sos:(Ras:GTP) [endosomal membrane] <=> (ErbB1:ErbB4)_P:GAP:Grb2:Sos:(Ras:GTP):cPP
   rate = k5 * c9 * c257 - kd5b * c260
127. v134 cPP +  (ErbB1:ErbB3)#P:GAP:Grb2:Sos:(Ras:GTP)  -> (ErbB1:ErbB3)#P:GAP:Grb2:Sos:(Ras:GTP):cPP  k5 kd5b: cPP [endosomal membrane] + (ErbB1:ErbB3)_P:GAP:Grb2:Sos:(Ras:GTP) [endosomal membrane] <=> (ErbB1:ErbB3)_P:GAP:Grb2:Sos:(Ras:GTP):cPP
   rate = k5 * c9 * c256 - kd5b * c259
128. v135 cPP +  (ErbB1:ErbB2)#P:GAP:Grb2:Sos:(Ras:GTP)  -> (ErbB1:ErbB2)#P:GAP:Grb2:Sos:(Ras:GTP):cPP  k5 kd5b: cPP [endosomal membrane] + (ErbB1:ErbB2)_P:GAP:Grb2:Sos:(Ras:GTP) [endosomal membrane] <=> (ErbB1:ErbB2)_P:GAP:Grb2:Sos:(Ras:GTP):cPP
   rate = k5 * c9 * c255 - kd5b * c258
129. v136 cPP +  (ErbB1:ErbB4)#P:GAP:Grb2:Sos:(Ras:GDP)  -> (ErbB1:ErbB4)#P:GAP:Grb2:Sos:(Ras:GDP):cPP  k5 kd5b: cPP [endosomal membrane] + (ErbB1:ErbB4)_P:GAP:Grb2:Sos:(Ras:GDP) [endosomal membrane] <=> (ErbB1:ErbB4)_P:GAP:Grb2:Sos:(Ras:GDP):cPP
   rate = k5 * c9 * c248 - kd5b * c251
130. v137 cPP +  (ErbB1:ErbB3)#P:GAP:Grb2:Sos:(Ras:GDP)  -> (ErbB1:ErbB3)#P:GAP:Grb2:Sos:(Ras:GDP):cPP  k5 kd5b: cPP [endosomal membrane] + (ErbB1:ErbB3)_P:GAP:Grb2:Sos:(Ras:GDP) [endosomal membrane] <=> (ErbB1:ErbB3)_P:GAP:Grb2:Sos:(Ras:GDP):cPP
   rate = k5 * c9 * c247 - kd5b * c250
131. v138 cPP +  (ErbB1:ErbB2)#P:GAP:Grb2:Sos:(Ras:GDP)  -> (ErbB1:ErbB2)#P:GAP:Grb2:Sos:(Ras:GDP):cPP  k5 kd5b: cPP [endosomal membrane] + (ErbB1:ErbB2)_P:GAP:Grb2:Sos:(Ras:GDP) [endosomal membrane] <=> (ErbB1:ErbB2)_P:GAP:Grb2:Sos:(Ras:GDP):cPP
   rate = k5 * c9 * c246 - kd5b * c249
132. v139 cPP +  (ErbB1:ErbB4)#P:GAP:Grb2  -> (ErbB1:ErbB4)#P:GAP:Grb2:cPP  k5 kd5b: cPP [endosomal membrane] + (ErbB1:ErbB4)_P:GAP:Grb2 [endosomal membrane] <=> (ErbB1:ErbB4)_P:GAP:Grb2:cPP
   rate = k5 * c9 * c230 - kd5b * c233
133. v140 cPP +  (ErbB1:ErbB3)#P:GAP:Grb2  -> (ErbB1:ErbB3)#P:GAP:Grb2:cPP  k5 kd5b: cPP [endosomal membrane] + (ErbB1:ErbB3)_P:GAP:Grb2 [endosomal membrane] <=> (ErbB1:ErbB3)_P:GAP:Grb2:cPP
   rate = k5 * c9 * c229 - kd5b * c232
134. v141 cPP +  (ErbB1:ErbB2)#P:GAP:Grb2  -> (ErbB1:ErbB2)#P:GAP:Grb2:cPP  k5 kd5b: cPP [endosomal membrane] + (ErbB1:ErbB2)_P:GAP:Grb2 [endosomal membrane] <=> (ErbB1:ErbB2)_P:GAP:Grb2:cPP
   rate = k5 * c9 * c228 - kd5b * c231
135. v142 cPP +  (ErbB1:ErbB4)#P:GAP:(Shc#P):Grb2:Sos:(Ras:GTP)  -> (ErbB1:ErbB4)#P:GAP:(Shc#P):Grb2:Sos:(Ras:GTP):cPP  k5 kd5b: cPP [endosomal membrane] + (ErbB1:ErbB4)_P:GAP:(Shc_P):Grb2:Sos:(Ras:GTP) [endosomal membrane] <=> (ErbB1:ErbB4)_P:GAP:(Shc_P):Grb2:Sos:(Ras:GTP):cPP
   rate = k5 * c9 * c221 - kd5b * c224
136. v143 cPP +  (ErbB1:ErbB3)#P:GAP:(Shc#P):Grb2:Sos:(Ras:GTP)  -> (ErbB1:ErbB3)#P:GAP:(Shc#P):Grb2:Sos:(Ras:GTP):cPP  k5 kd5b: cPP [endosomal membrane] + (ErbB1:ErbB3)_P:GAP:(Shc_P):Grb2:Sos:(Ras:GTP) [endosomal membrane] <=> (ErbB1:ErbB3)_P:GAP:(Shc_P):Grb2:Sos:(Ras:GTP):cPP
   rate = k5 * c9 * c220 - kd5b * c223
137. v144 cPP +  (ErbB1:ErbB2)#P:GAP:(Shc#P):Grb2:Sos:(Ras:GTP)  -> (ErbB1:ErbB2)#P:GAP:(Shc#P):Grb2:Sos:(Ras:GTP):cPP  k5 kd5b: cPP [endosomal membrane] + (ErbB1:ErbB2)_P:GAP:(Shc_P):Grb2:Sos:(Ras:GTP) [endosomal membrane] <=> (ErbB1:ErbB2)_P:GAP:(Shc_P):Grb2:Sos:(Ras:GTP):cPP
   rate = k5 * c9 * c219 - kd5b * c222
138. v145 cPP +  (ErbB1:ErbB4)#P:GAP:(Shc#P):Grb2:Sos:(Ras:GDP)  -> (ErbB1:ErbB4)#P:GAP:(Shc#P):Grb2:Sos:(Ras:GDP):cPP  k5 kd5b: cPP [endosomal membrane] + (ErbB1:ErbB4)_P:GAP:(Shc_P):Grb2:Sos:(Ras:GDP) [endosomal membrane] <=> (ErbB1:ErbB4)_P:GAP:(Shc_P):Grb2:Sos:(Ras:GDP):cPP
   rate = k5 * c9 * c212 - kd5b * c215
139. v146 cPP +  (ErbB1:ErbB3)#P:GAP:(Shc#P):Grb2:Sos:(Ras:GDP)  -> (ErbB1:ErbB3)#P:GAP:(Shc#P):Grb2:Sos:(Ras:GDP):cPP  k5 kd5b: cPP [endosomal membrane] + (ErbB1:ErbB3)_P:GAP:(Shc_P):Grb2:Sos:(Ras:GDP) [endosomal membrane] <=> (ErbB1:ErbB3)_P:GAP:(Shc_P):Grb2:Sos:(Ras:GDP):cPP
   rate = k5 * c9 * c211 - kd5b * c214
140. v147 cPP +  (ErbB1:ErbB2)#P:GAP:(Shc#P):Grb2:Sos:(Ras:GDP)  -> (ErbB1:ErbB2)#P:GAP:(Shc#P):Grb2:Sos:(Ras:GDP):cPP  k5 kd5b: cPP [endosomal membrane] + (ErbB1:ErbB2)_P:GAP:(Shc_P):Grb2:Sos:(Ras:GDP) [endosomal membrane] <=> (ErbB1:ErbB2)_P:GAP:(Shc_P):Grb2:Sos:(Ras:GDP):cPP
   rate = k5 * c9 * c210 - kd5b * c213
141. v148 cPP +  (ErbB1:ErbB4)#P:GAP:(Shc#P):Grb2:Sos  -> (ErbB1:ErbB4)#P:GAP:(Shc#P):Grb2:Sos:cPP  k5 kd5b: cPP [endosomal membrane] + (ErbB1:ErbB4)_P:GAP:(Shc_P):Grb2:Sos [endosomal membrane] <=> (ErbB1:ErbB4)_P:GAP:(Shc_P):Grb2:Sos:cPP
   rate = k5 * c9 * c203 - kd5b * c206
142. v149 cPP +  (ErbB1:ErbB3)#P:GAP:(Shc#P):Grb2:Sos  -> (ErbB1:ErbB3)#P:GAP:(Shc#P):Grb2:Sos:cPP  k5 kd5b: cPP [endosomal membrane] + (ErbB1:ErbB3)_P:GAP:(Shc_P):Grb2:Sos [endosomal membrane] <=> (ErbB1:ErbB3)_P:GAP:(Shc_P):Grb2:Sos:cPP
   rate = k5 * c9 * c202 - kd5b * c205
143. v150 cPP +  (ErbB1:ErbB2)#P:GAP:(Shc#P):Grb2:Sos  -> (ErbB1:ErbB2)#P:GAP:(Shc#P):Grb2:Sos:cPP  k5 kd5b: cPP [endosomal membrane] + (ErbB1:ErbB2)_P:GAP:(Shc_P):Grb2:Sos [endosomal membrane] <=> (ErbB1:ErbB2)_P:GAP:(Shc_P):Grb2:Sos:cPP
   rate = k5 * c9 * c201 - kd5b * c204
144. v151 cPP +  (ErbB1:ErbB4)#P:GAP:(Shc#P):Grb2  -> (ErbB1:ErbB4)#P:GAP:(Shc#P):Grb2:cPP  k5 kd5b: cPP [endosomal membrane] + (ErbB1:ErbB4)_P:GAP:(Shc_P):Grb2 [endosomal membrane] <=> (ErbB1:ErbB4)_P:GAP:(Shc_P):Grb2:cPP
   rate = k5 * c9 * c194 - kd5b * c197
145. v152 cPP +  (ErbB1:ErbB3)#P:GAP:(Shc#P):Grb2  -> (ErbB1:ErbB3)#P:GAP:(Shc#P):Grb2:cPP  k5 kd5b: cPP [endosomal membrane] + (ErbB1:ErbB3)_P:GAP:(Shc_P):Grb2 [endosomal membrane] <=> (ErbB1:ErbB3)_P:GAP:(Shc_P):Grb2:cPP
   rate = k5 * c9 * c193 - kd5b * c196
146. v153 cPP +  (ErbB1:ErbB2)#P:GAP:(Shc#P):Grb2  -> (ErbB1:ErbB2)#P:GAP:(Shc#P):Grb2:cPP  k5 kd5b: cPP [endosomal membrane] + (ErbB1:ErbB2)_P:GAP:(Shc_P):Grb2 [endosomal membrane] <=> (ErbB1:ErbB2)_P:GAP:(Shc_P):Grb2:cPP
   rate = k5 * c9 * c192 - kd5b * c195
147. v155 2(EGF:ErbB1)#P:GAP:(Shc#P):Grb2:Sos:(Ras:GTP) +  cPP  -> 2(EGF:ErbB1)#P:GAP:(Shc#P):Grb2:Sos:(Ras:GTP):cPP  k5 kd5: 2(EGF:ErbB1)_P:GAP:(Shc_P):Grb2:Sos:(Ras:GTP) [endosomal membrane] + cPP [endosomal membrane] <=> 2(EGF:ErbB1)_P:GAP:(Shc_P):Grb2:Sos:(Ras:GTP):cPP
   rate = k5 * c68 * c9 - kd5 * c94
148. v156 cPP +  2(EGF:ErbB1)#P:GAP:(Shc#P):Grb2:Sos:(Ras:GDP)  -> 2(EGF:ErbB1)#P:GAP:(Shc#P):Grb2:Sos:(Ras:GDP):cPP  k5 kd5: cPP [endosomal membrane] + 2(EGF:ErbB1)_P:GAP:(Shc_P):Grb2:Sos:(Ras:GDP) [endosomal membrane] <=> 2(EGF:ErbB1)_P:GAP:(Shc_P):Grb2:Sos:(Ras:GDP):cPP
   rate = k5 * c9 * c67 - kd5 * c93
149. v157 cPP +  2(EGF:ErbB1)#P:GAP:(Shc#P):Grb2:Sos  -> 2(EGF:ErbB1)#P:GAP:(Shc#P):Grb2:Sos:cPP  k5 kd5: cPP [endosomal membrane] + 2(EGF:ErbB1)_P:GAP:(Shc_P):Grb2:Sos [endosomal membrane] <=> 2(EGF:ErbB1)_P:GAP:(Shc_P):Grb2:Sos:cPP
   rate = k5 * c9 * c66 - kd5 * c92
150. v158 cPP +  2(EGF:ErbB1)#P:GAP:(Shc#P):Grb2  -> 2(EGF:ErbB1)#P:GAP:(Shc#P):Grb2:cPP  k5 kd5: cPP [endosomal membrane] + 2(EGF:ErbB1)_P:GAP:(Shc_P):Grb2 [endosomal membrane] <=> 2(EGF:ErbB1)_P:GAP:(Shc_P):Grb2:cPP
   rate = k5 * c9 * c65 - kd5 * c91
151. v159 cPP +  2(EGF:ErbB1)#P:GAP:Grb2:Sos:(Ras:GTP)  -> 2(EGF:ErbB1)#P:GAP:Grb2:Sos:(Ras:GTP):cPP  k5 kd5: cPP [endosomal membrane] + 2(EGF:ErbB1)_P:GAP:Grb2:Sos:(Ras:GTP) [endosomal membrane] <=> 2(EGF:ErbB1)_P:GAP:Grb2:Sos:(Ras:GTP):cPP
   rate = k5 * c9 * c21 - kd5 * c90
152. v160 cPP +  2(EGF:ErbB1)#P:GAP:Grb2:Sos:(Ras:GDP)  -> 2(EGF:ErbB1)#P:GAP:Grb2:Sos:(Ras:GDP):cPP  k5 kd5: cPP [endosomal membrane] + 2(EGF:ErbB1)_P:GAP:Grb2:Sos:(Ras:GDP) [endosomal membrane] <=> 2(EGF:ErbB1)_P:GAP:Grb2:Sos:(Ras:GDP):cPP
   rate = k5 * c9 * c20 - kd5 * c89
153. v161 2(EGF:ErbB1)#P:GAP:Grb2 +  cPP  -> 2(EGF:ErbB1)#P:GAP:Grb2:cPP  k5 kd5: 2(EGF:ErbB1)_P:GAP:Grb2 [endosomal membrane] + cPP [endosomal membrane] <=> 2(EGF:ErbB1)_P:GAP:Grb2:cPP
   rate = k5 * c18 * c9 - kd5 * c7
154. v162 cPP +  2(EGF:ErbB1)#P:GAP:Grb2:Sos  -> 2(EGF:ErbB1)#P:GAP:Grb2:Sos:cPP  k5 kd5: cPP [endosomal membrane] + 2(EGF:ErbB1)_P:GAP:Grb2:Sos [endosomal membrane] <=> 2(EGF:ErbB1)_P:GAP:Grb2:Sos:cPP
   rate = k5 * c9 * c19 - kd5 * c88
155. v163 2(EGF:ErbB1)#P:GAP:Grb2:Sos:(Ras:GDP)   -> 2(EGF:ErbB1)#P:GAP:Grb2:Sos:(Ras:GDP)  k6 kd6: 2(EGF:ErbB1)_P:GAP:Grb2:Sos:(Ras:GDP) [plasma membrane] <=> 2(EGF:ErbB1)_P:GAP:Grb2:Sos:(Ras:GDP) [endosomal membrane]
   rate = k6 * c27 - kd6 * c20
156. v164 ErbB1:ATP -> ErbB1:ATP   k6 kd6: ErbB1:ATP [plasma membrane] <=> ErbB1:ATP [endosomal membrane]
   rate = k6 * c2 - kd6 * c6
157. v165 2(EGF:ErbB1)#P   -> 2(EGF:ErbB1)#P  k6 kd6: 2(EGF:ErbB1)_P [plasma membrane] <=> 2(EGF:ErbB1)_P [endosomal membrane]
   rate = k6 * c5 - kd6 * c8
158. v166 2(EGF:ErbB1)#P:GAP   -> 2(EGF:ErbB1)#P:GAP  k6 kd6: 2(EGF:ErbB1)_P:GAP [plasma membrane] <=> 2(EGF:ErbB1)_P:GAP [endosomal membrane]
   rate = k6 * c15 - kd6 * c17
159. v167 2(EGF:ErbB1)#P:GAP:Shc  -> 2(EGF:ErbB1)#P:GAP:Shc  k6 kd6: 2(EGF:ErbB1)_P:GAP:Shc [plasma membrane] <=> 2(EGF:ErbB1)_P:GAP:Shc [endosomal membrane]
   rate = k6 * c32 - kd6 * c63
160. v168 2(EGF:ErbB1)#P:GAP:(Shc#P)  -> 2(EGF:ErbB1)#P:GAP:(Shc#P)  k6 kd6: 2(EGF:ErbB1)_P:GAP:(Shc_P) [plasma membrane] <=> 2(EGF:ErbB1)_P:GAP:(Shc_P) [endosomal membrane]
   rate = k6 * c33 - kd6 * c64
161. v169 2(EGF:ErbB1)#P:GAP:Grb2:Sos   -> 2(EGF:ErbB1)#P:GAP:Grb2:Sos  k6 kd6: 2(EGF:ErbB1)_P:GAP:Grb2:Sos [plasma membrane] <=> 2(EGF:ErbB1)_P:GAP:Grb2:Sos [endosomal membrane]
   rate = k6 * c25 - kd6 * c19
162. v170 2(EGF:ErbB1)#P:GAP:Grb2:Sos:(Ras:GTP)    -> 2(EGF:ErbB1)#P:GAP:Grb2:Sos:(Ras:GTP)  k6 kd6: 2(EGF:ErbB1)_P:GAP:Grb2:Sos:(Ras:GTP) [plasma membrane] <=> 2(EGF:ErbB1)_P:GAP:Grb2:Sos:(Ras:GTP) [endosomal membrane]
   rate = k6 * c29 - kd6 * c21
163. v171 2(EGF:ErbB1)#P:GAP:(Shc#P):Grb2    -> 2(EGF:ErbB1)#P:GAP:(Shc#P):Grb2  k6 kd6: 2(EGF:ErbB1)_P:GAP:(Shc_P):Grb2 [plasma membrane] <=> 2(EGF:ErbB1)_P:GAP:(Shc_P):Grb2 [endosomal membrane]
   rate = k6 * c34 - kd6 * c65
164. v172 2(EGF:ErbB1)#P:GAP:(Shc#P):Grb2:Sos    -> 2(EGF:ErbB1)#P:GAP:(Shc#P):Grb2:Sos  k6 kd6: 2(EGF:ErbB1)_P:GAP:(Shc_P):Grb2:Sos [plasma membrane] <=> 2(EGF:ErbB1)_P:GAP:(Shc_P):Grb2:Sos [endosomal membrane]
   rate = k6 * c35 - kd6 * c66
165. v173 2(EGF:ErbB1)#P:GAP:(Shc#P):Grb2:Sos:(Ras:GDP)  -> 2(EGF:ErbB1)#P:GAP:(Shc#P):Grb2:Sos:(Ras:GDP)  k6 kd6: 2(EGF:ErbB1)_P:GAP:(Shc_P):Grb2:Sos:(Ras:GDP) [plasma membrane] <=> 2(EGF:ErbB1)_P:GAP:(Shc_P):Grb2:Sos:(Ras:GDP) [endosomal membrane]
   rate = k6 * c36 - kd6 * c67
166. v174 2(EGF:ErbB1)#P:GAP:(Shc#P):Grb2:Sos:(Ras:GTP)  -> 2(EGF:ErbB1)#P:GAP:(Shc#P):Grb2:Sos:(Ras:GTP)  k6 kd6: 2(EGF:ErbB1)_P:GAP:(Shc_P):Grb2:Sos:(Ras:GTP) [plasma membrane] <=> 2(EGF:ErbB1)_P:GAP:(Shc_P):Grb2:Sos:(Ras:GTP) [endosomal membrane]
   rate = k6 * c37 - kd6 * c68
167. v175 2(EGF:ErbB1)#P:GAP:Grb2 +    -> 2(EGF:ErbB1)#P:GAP:Grb2  k6 kd6: 2(EGF:ErbB1)_P:GAP:Grb2 [plasma membrane] <=> 2(EGF:ErbB1)_P:GAP:Grb2 [endosomal membrane]
   rate = k6 * c23 - kd6 * c18
168. v176 ErbB3 -> ErbB3  k6b kd6b: ErbB3 [plasma membrane] <=> ErbB3 [endosomal membrane]
   rate = k6b * c140 - kd6b * c154
169. v177 ErbB2  -> ErbB2  k6b kd6b: ErbB2 [plasma membrane] <=> ErbB2 [endosomal membrane]
   rate = k6b * c141 - kd6b * c155
170. v178 ErbB4  -> ErbB4  k6b kd6b: ErbB4 [plasma membrane] <=> ErbB4 [endosomal membrane]
   rate = k6b * c143 - kd6b * c156
171. v179 (ErbB3:ErbB2)#P:GAP:Shc ->(ErbB3:ErbB2)#P:GAP:Shc  k6b kd6b: (ErbB3:ErbB2)_P:GAP:Shc [plasma membrane] <=> (ErbB3:ErbB2)_P:GAP:Shc [endosomal membrane]
   rate = k6b * c347 - kd6b * c349
172. v180 (ErbB4:ErbB2)#P:GAP:Shc  -> (ErbB4:ErbB2)#P:GAP:Shc  k6 kd6: (ErbB4:ErbB2)_P:GAP:Shc [plasma membrane] <=> (ErbB4:ErbB2)_P:GAP:Shc [endosomal membrane]
   rate = k6 * c348 - kd6 * c350
173. v181 (ErbB3:ErbB2)#P:GAP:(Shc#P)   -> (ErbB3:ErbB2)#P:GAP:(Shc#P)  k6b kd6b: (ErbB3:ErbB2)_P:GAP:(Shc_P) [plasma membrane] <=> (ErbB3:ErbB2)_P:GAP:(Shc_P) [endosomal membrane]
   rate = k6b * c351 - kd6b * c353
174. v182 ErbB2:Inh  -> ErbB2:Inh  k6b kd6b: ErbB2:Inh [plasma membrane] <=> ErbB2:Inh [endosomal membrane]
   rate = k6b * c502 - kd6b * c508
175. v183 ErbB4:Inh  -> ErbB4:Inh  k6b kd6b: ErbB4:Inh [plasma membrane] <=> ErbB4:Inh [endosomal membrane]
   rate = k6b * c503 - kd6b * c512
176. v184 (ErbB4:ErbB2)#P:GAP:(Shc#P)  -> (ErbB4:ErbB2)#P:GAP:(Shc#P)  k6b kd6b: (ErbB4:ErbB2)_P:GAP:(Shc_P) [plasma membrane] <=> (ErbB4:ErbB2)_P:GAP:(Shc_P) [endosomal membrane]
   rate = k6b * c354 - kd6b * c356
177. v185 (ErbB1:ErbB2)#P  -> (ErbB1:ErbB2)#P  k7 kd7: (ErbB1:ErbB2)_P [plasma membrane] <=> (ErbB1:ErbB2)_P [endosomal membrane]
   rate = k7 * c148 - kd7 * c162
178. v186 (ErbB1:ErbB3)#P  -> (ErbB1:ErbB3)#P  k7 kd7: (ErbB1:ErbB3)_P [plasma membrane] <=> (ErbB1:ErbB3)_P [endosomal membrane]
   rate = k7 * c149 - kd7 * c163
179. v187 (ErbB1:ErbB4)#P  -> (ErbB1:ErbB4)#P  k7 kd7: (ErbB1:ErbB4)_P [plasma membrane] <=> (ErbB1:ErbB4)_P [endosomal membrane]
   rate = k7 * c150 - kd7 * c164
180. v188 2(ErbB2)#P -> 2(ErbB2)#P  k7 kd7: 2(ErbB2)_P [plasma membrane] <=> 2(ErbB2)_P [endosomal membrane]
   rate = k7 * c289 - kd7 * c290
181. v189 (ErbB3:ErbB2)#P  -> (ErbB3:ErbB2)#P  k7 kd7: (ErbB3:ErbB2)_P [plasma membrane] <=> (ErbB3:ErbB2)_P [endosomal membrane]
   rate = k7 * c335 - kd7 * c337
182. v190 (ErbB4:ErbB2)#P  -> (ErbB4:ErbB2)#P  k7 kd7: (ErbB4:ErbB2)_P [plasma membrane] <=> (ErbB4:ErbB2)_P [endosomal membrane]
   rate = k7 * c336 - kd7 * c338
183. v191 2(ErbB2)#P:GAP  -> 2(ErbB2)#P:GAP  k7 kd7: 2(ErbB2)_P:GAP [plasma membrane] <=> 2(ErbB2)_P:GAP [endosomal membrane]
   rate = k7 * c291 - kd7 * c293
184. v192 2(ErbB2)#P:GAP:Shc  -> 2(ErbB2)#P:GAP:Shc  k7 kd7: 2(ErbB2)_P:GAP:Shc [plasma membrane] <=> 2(ErbB2)_P:GAP:Shc [endosomal membrane]
   rate = k7 * c294 - kd7 * c296
185. v193 2(ErbB2)#P:GAP:(Shc#P)  -> 2(ErbB2)#P:GAP:(Shc#P)  k7 kd7: 2(ErbB2)_P:GAP:(Shc_P) [plasma membrane] <=> 2(ErbB2)_P:GAP:(Shc_P) [endosomal membrane]
   rate = k7 * c297 - kd7 * c299
186. v194 (ErbB1:ErbB2)#P +  GAP  -> (ErbB1:ErbB2)#P:GAP  k8b kd8b: (ErbB1:ErbB2)_P [endosomal membrane] + GAP <=> (ErbB1:ErbB2)_P:GAP [endosomal membrane]
   rate = k8b * c162 * c14 - kd8b * c165
187. v195 (ErbB1:ErbB3)#P +  GAP  -> (ErbB1:ErbB3)#P:GAP  k8b kd8b: (ErbB1:ErbB3)_P [endosomal membrane] + GAP <=> (ErbB1:ErbB3)_P:GAP [endosomal membrane]
   rate = k8b * c163 * c14 - kd8b * c166
188. v196 (ErbB1:ErbB4)#P +  GAP  -> (ErbB1:ErbB4)#P:GAP  k8b kd8b: (ErbB1:ErbB4)_P [endosomal membrane] + GAP <=> (ErbB1:ErbB4)_P:GAP [endosomal membrane]
   rate = k8b * c164 * c14 - kd8b * c167
189. v197 2(EGF:ErbB1)#P +  GAP  -> 2(EGF:ErbB1)#P:GAP  k8 kd8: 2(EGF:ErbB1)_P [endosomal membrane] + GAP <=> 2(EGF:ErbB1)_P:GAP [endosomal membrane]
   rate = k8 * c8 * c14 - kd8 * c17
190. v198 2(EGF:ErbB1)#P +  GAP  -> 2(EGF:ErbB1)#P:GAP  k8 kd8: 2(EGF:ErbB1)_P [plasma membrane] + GAP <=> 2(EGF:ErbB1)_P:GAP [plasma membrane]
   rate = k8 * c5 * c14 - kd8 * c15
191. v199 (ErbB1:ErbB2)#P +  GAP  -> (ErbB1:ErbB2)#P:GAP  k8 kd8: (ErbB1:ErbB2)_P [plasma membrane] + GAP <=> (ErbB1:ErbB2)_P:GAP [plasma membrane]
   rate = k8 * c148 * c14 - kd8 * c151
192. v200 (ErbB1:ErbB3)#P +  GAP  -> (ErbB1:ErbB3)#P:GAP  k8b kd8b: (ErbB1:ErbB3)_P [plasma membrane] + GAP <=> (ErbB1:ErbB3)_P:GAP [plasma membrane]
   rate = k8b * c149 * c14 - kd8b * c152
193. v201 (ErbB1:ErbB4)#P +  GAP  -> (ErbB1:ErbB4)#P:GAP  k8b kd8b: (ErbB1:ErbB4)_P [plasma membrane] + GAP <=> (ErbB1:ErbB4)_P:GAP [plasma membrane]
   rate = k8b * c150 * c14 - kd8b * c153
194. v202 GAP +  (ErbB3:ErbB2)#P  -> (ErbB3:ErbB2)#P:GAP  k8 kd8: GAP + (ErbB3:ErbB2)_P [plasma membrane] <=> (ErbB3:ErbB2)_P:GAP [plasma membrane]
   rate = k8 * c14 * c335 - kd8 * c341
195. v203 GAP +  (ErbB4:ErbB2)#P  -> (ErbB4:ErbB2)#P:GAP  k8 kd8: GAP + (ErbB4:ErbB2)_P [plasma membrane] <=> (ErbB4:ErbB2)_P:GAP [plasma membrane]
   rate = k8 * c14 * c336 - kd8 * c344
196. v204 GAP +  (ErbB3:ErbB2)#P  -> (ErbB3:ErbB2)#P:GAP  k8 kd8: GAP + (ErbB3:ErbB2)_P [endosomal membrane] <=> (ErbB3:ErbB2)_P:GAP [endosomal membrane]
   rate = k8 * c14 * c337 - kd8 * c343
197. v205 GAP +  (ErbB4:ErbB2)#P  -> (ErbB4:ErbB2)#P:GAP  k8 kd8: GAP + (ErbB4:ErbB2)_P [endosomal membrane] <=> (ErbB4:ErbB2)_P:GAP [endosomal membrane]
   rate = k8 * c14 * c338 - kd8 * c346
198. v206 2(ErbB2)#P +  GAP  -> 2(ErbB2)#P:GAP  k8 kd8: 2(ErbB2)_P [endosomal membrane] + GAP <=> 2(ErbB2)_P:GAP [endosomal membrane]
   rate = k8 * c290 * c14 - kd8 * c293
199. v207 2(ErbB2)#P +  GAP  -> 2(ErbB2)#P:GAP  k8 kd8: 2(ErbB2)_P [plasma membrane] + GAP <=> 2(ErbB2)_P:GAP [plasma membrane]
   rate = k8 * c289 * c14 - kd8 * c291
200. v208 ErbB1:ATP  +  EGF  -> EGF:ErbB1:ATP  k10b kd10: ErbB1:ATP [endosomal membrane] + EGF [endosomes] <=> EGF:ErbB1:ATP [endosomal membrane]
   rate = k10b * c6 * c16 - kd10 * c10
201. v209 ErbB3 +    -> (HRG:ErbB3)  k10b kd10: ErbB3 [endosomal membrane] + HRG [endosomes] <=> (HRG:ErbB3)
   rate = k10b * c154 * c515 - kd10 * c157
202. v211 cPP +    -> cPP  k15 kd15: cPP [endosomal membrane] <=> cPP [plasma membrane]
   rate = k15 * c9 - kd15 * c12
203. v212 Grb2 +  2(EGF:ErbB1)#P:GAP  -> 2(EGF:ErbB1)#P:GAP:Grb2  k16 kd63: Grb2 + 2(EGF:ErbB1)_P:GAP [plasma membrane] <=> 2(EGF:ErbB1)_P:GAP:Grb2 [plasma membrane]
   rate = k16 * c22 * c15 - kd63 * c23
204. v213 Grb2 +  (Shc#P)   -> (Shc#P):Grb2   k16 kd24: Grb2 + (Shc_P) <=> (Shc_P):Grb2
   rate = k16 * c22 * c40 - kd24 * c39
205. v214 Grb2 +  2(EGF:ErbB1)#P:GAP:(Shc#P)  -> 2(EGF:ErbB1)#P:GAP:(Shc#P):Grb2  k16 kd24: Grb2 + 2(EGF:ErbB1)_P:GAP:(Shc_P) [plasma membrane] <=> 2(EGF:ErbB1)_P:GAP:(Shc_P):Grb2 [plasma membrane]
   rate = k16 * c22 * c33 - kd24 * c34
206. v215 2(EGF:ErbB1)#P:GAP +  Grb2  -> 2(EGF:ErbB1)#P:GAP:Grb2  k16 kd63: 2(EGF:ErbB1)_P:GAP [endosomal membrane] + Grb2 <=> 2(EGF:ErbB1)_P:GAP:Grb2 [endosomal membrane]
   rate = k16 * c17 * c22 - kd63 * c18
207. v216 Grb2 +  2(EGF:ErbB1)#P:GAP:(Shc#P)  -> 2(EGF:ErbB1)#P:GAP:(Shc#P):Grb2  k16 kd24: Grb2 + 2(EGF:ErbB1)_P:GAP:(Shc_P) [endosomal membrane] <=> 2(EGF:ErbB1)_P:GAP:(Shc_P):Grb2 [endosomal membrane]
   rate = k16 * c22 * c64 - kd24 * c65
208. v217 Grb2 +  (ErbB1:ErbB2)#P:GAP  -> (ErbB1:ErbB2)#P:GAP:Grb2  k16 kd24: Grb2 + (ErbB1:ErbB2)_P:GAP [plasma membrane] <=> (ErbB1:ErbB2)_P:GAP:Grb2 [plasma membrane]
   rate = k16 * c22 * c151 - kd24 * c225
209. v218 Grb2 +  (ErbB1:ErbB3)#P:GAP  -> (ErbB1:ErbB3)#P:GAP:Grb2  k16 kd24: Grb2 + (ErbB1:ErbB3)_P:GAP [plasma membrane] <=> (ErbB1:ErbB3)_P:GAP:Grb2 [plasma membrane]
   rate = k16 * c22 * c152 - kd24 * c226
210. v219 Grb2 +  (ErbB1:ErbB4)#P:GAP  -> (ErbB1:ErbB4)#P:GAP:Grb2  k16 kd24: Grb2 + (ErbB1:ErbB4)_P:GAP [plasma membrane] <=> (ErbB1:ErbB4)_P:GAP:Grb2 [plasma membrane]
   rate = k16 * c22 * c153 - kd24 * c227
211. v220 (ErbB1:ErbB2)#P:GAP +  Grb2  -> (ErbB1:ErbB2)#P:GAP:Grb2  k16 kd24: (ErbB1:ErbB2)_P:GAP [endosomal membrane] + Grb2 <=> (ErbB1:ErbB2)_P:GAP:Grb2 [endosomal membrane]
   rate = k16 * c165 * c22 - kd24 * c228
212. v221 (ErbB1:ErbB3)#P:GAP +  Grb2  -> (ErbB1:ErbB3)#P:GAP:Grb2  k16 kd24: (ErbB1:ErbB3)_P:GAP [endosomal membrane] + Grb2 <=> (ErbB1:ErbB3)_P:GAP:Grb2 [endosomal membrane]
   rate = k16 * c166 * c22 - kd24 * c229
213. v222 (ErbB1:ErbB4)#P:GAP +  Grb2  -> (ErbB1:ErbB4)#P:GAP:Grb2  k16 kd24: (ErbB1:ErbB4)_P:GAP [endosomal membrane] + Grb2 <=> (ErbB1:ErbB4)_P:GAP:Grb2 [endosomal membrane]
   rate = k16 * c167 * c22 - kd24 * c230
214. v223 Grb2 +  (ErbB1:ErbB2)#P:GAP:(Shc#P)  -> (ErbB1:ErbB2)#P:GAP:(Shc#P):Grb2  k16 kd24: Grb2 + (ErbB1:ErbB2)_P:GAP:(Shc_P) [plasma membrane] <=> (ErbB1:ErbB2)_P:GAP:(Shc_P):Grb2 [plasma membrane]
   rate = k16 * c22 * c180 - kd24 * c189
215. v224 Grb2 +  (ErbB1:ErbB3)#P:GAP:(Shc#P)  -> (ErbB1:ErbB3)#P:GAP:(Shc#P):Grb2  k16 kd24: Grb2 + (ErbB1:ErbB3)_P:GAP:(Shc_P) [plasma membrane] <=> (ErbB1:ErbB3)_P:GAP:(Shc_P):Grb2 [plasma membrane]
   rate = k16 * c22 * c181 - kd24 * c190
216. v225 Grb2 +  (ErbB1:ErbB4)#P:GAP:(Shc#P)  -> (ErbB1:ErbB4)#P:GAP:(Shc#P):Grb2  k16 kd24: Grb2 + (ErbB1:ErbB4)_P:GAP:(Shc_P) [plasma membrane] <=> (ErbB1:ErbB4)_P:GAP:(Shc_P):Grb2 [plasma membrane]
   rate = k16 * c22 * c182 - kd24 * c191
217. v226 Grb2 +  (ErbB1:ErbB2)#P:GAP:(Shc#P)  -> (ErbB1:ErbB2)#P:GAP:(Shc#P):Grb2  k16 kd24: Grb2 + (ErbB1:ErbB2)_P:GAP:(Shc_P) [endosomal membrane] <=> (ErbB1:ErbB2)_P:GAP:(Shc_P):Grb2 [endosomal membrane]
   rate = k16 * c22 * c183 - kd24 * c192

This is Chen2009 - ErbB Signaling (BioModels BIOMD0000000255).

Organism: Homo sapiens
Publication: PMID 19156131
Annotated as: GO:0007265, GO:0000165, Reactome REACT_9417.3, GO:0007173

This is A431 IERMv1.0 model described in the article
Input-output behavior of ErbB signaling pathways as revealed by a mass action model trained against dynamic data.
William W Chen, Birgit Schoeberl, Paul J Jasper, Mario Niepel, Ulrik B Nielsen, Douglas A Lauffenburger and Peter K Sorger. Molecular Systems Biology 2009; 5:239. PMID: 19156131 , DOI: 10.1038/msb.2008.74
Abstract:
The ErbB signaling pathways, which regulate diverse physiological responses such as cell survival, proliferation and motility, have been subjected to extensive molecular analysis. Nonetheless, it remains poorly understood how different ligands induce different responses and how this is affected by oncogenic mutations. To quantify signal flow through ErbB-activated pathways we have constructed, trained and analyzed a mass action model of immediate-early signaling involving ErbB1-4 receptors (EGFR, HER2/Neu2, ErbB3 and ErbB4), and the MAPK and PI3K/Akt cascades. We find that parameter sensitivity is strongly dependent on the feature (e.g. ERK or Akt activation) or condition (e.g. EGF or heregulin stimulation) under examination and that this context dependence is informative with respect to mechanisms of signal propagation. Modeling predicts log-linear amplification so that significant ERK and Akt activation is observed at ligand concentrations far below the K(d) for receptor binding. However, MAPK and Akt modules isolated from the ErbB model continue to exhibit switch-like responses. Thus, key system-wide features of ErbB signaling arise from nonlinear interaction among signaling elements, the properties of which appear quite different in context and in isolation.
The sbml model is available as supplemental material to the article and at http://www.cdpcenter.org/resources/models/chen-et-al-2008/ . It was slightly changed to make it valid SBML and to incorporate the step functions, described in the readme file and needed for inhibitor preincubation. the equilibration processes end at 1800 sec, so to reproduce the dynamics shown in the publication and supplemental material, only the time points after 1800 need to be considered. The parameter set is the hand fitted one used for Sfigure 3 in the supplemental materials. All species are in molecules, apart from HRG, EGF and Inh, which are in M.
The results shown in SFigure 3 can be calculated dividing the parameters ERK_PP , AKT_PP and ERB_B1_P_tot by ERK_t , AKT_t and EGFR_t , respectively. Somehow we did not find the right scaleing factor for the phosphorylated ErbB1 receptor. Therefore the model does only qualitatively reproduces the timecourses shown in the first row of Sfigure 3. (part 4 of 9)